EC 2.3.1.82: aminoglycoside 6'-N-acetyltransferase (BRENDA) (part 1 of 5)
Reaction: acetyl-CoA + kanamycin-B = CoA + N6'-acetylkanamycin-B
Class: Transferases > Acyltransferases > Transferring groups other than aminoacyl groups
Synonyms: aac(3)-Ib/aac(6')-Ib, AAC(3)-Ib/AAC(6')-Ib', AAC(6'), AAC(6')-I, AAC(6')-Iaf, AAC(6')-Iaj, AAC(6')-Ian, AAC(6')-Ib, AAC(6')-Ib-cr, AAC(6')-Ie, AAC(6')-Ie/APH(2')-Ia, AAC(6')-Ii, AAC(6')-Isa, AAC(6')-Iy, AAC(6')-Iz acetyltransferase, AAC(6)-Iak, aac(6)-Ib, aacA-aphD, acetyltransferase, aminoglycoside 6'-N-, acetyltransferase, kanamycin, acetyltransferase-6'-aminoglycoside phosphotransferase-2', aminoglycoside (3) acetyltransferase AAC(3)-Ia, aminoglycoside 3-N-acetyltransferase/aminoglycoside 6'-N-acetyltransferase fusion protein, aminoglycoside 6'-acetyltransferase-Ie, aminoglycoside 6'-N-acetyltransferase, aminoglycoside 6'-N-acetyltransferase Ib, aminoglycoside 6'-N-acetyltransferase type Ib, aminoglycoside 6'-N-acetyltransferase type Ii, aminoglycoside 6-N-acetyltransferase, aminoglycoside acetyltransferase eis, aminoglycoside N(6')-acetyltransferase type 1, aminoglycoside N-6'-acetyltransferase, aminoglycoside N-6'-acetyltransferase Ii, aminoglycoside N-acetyltransferase, aminoglycoside-6'-acetyltransferase, aminoglycoside-6'-N-acetyltransferase, aminoglycoside-6-N-acetyltransferase, ANT(3'')-Ii/AAC(6')-IId

Protein:
- Streptomyces kanamyceticus, Serratia marcescens, Serratia marcescens VU12944/77, Actinomyces sp., Actinomyces sp. 8, Klebsiella pneumoniae, Enterococcus faecium, Salmonella enterica, Pseudomonas aeruginosa, Stenotrophomonas maltophilia, Enterococcus sp., Enterococcus faecalis, Escherichia coli, Mycobacterium tuberculosis, Staphylococcus aureus, Vibrio fluvialis, Acinetobacter baumannii, Acinetobacter baumannii 155, Acinetobacter baumannii A155, Klebsiella pneumoniae JHCK1 [Benveniste 1973, Meyer 1985, Zhu 1999, Chavideh 1999, Wright 1997, Panaite 1998, Magnet 2001, Magnet 2003, Casin 2003, Draker 2003, Li 2003, Boehr 2003, Gao 2005, Kim 2006, Kim 2007, Yan 2007, Filipova 2006, Gao 2006, Chu 2008, Magalhaes 2008, Vetting 2008, Gao 2008, Gao 2009, Zaunbrecher 2009, Caldwell 2012]
- further papers [Kim 2011, Chowdhury 2011, Lin 2014, Li 2015, Chiem 2018, Tran 2018]
- CS2R2; Escherichia coli, Escherichia coli CS2R2 [Le Goffic 1974]
- DH5alpha, AAC(6')-Ib protein and AAC(6')-IIa protein; Escherichia coli [Rather 1992]
- NR79; Escherichia coli, Escherichia coli NR79 [Meyer 1985]
- RYC 13036; Staphylococcus epidermidis, Staphylococcus epidermidis RYC 13036 [Culebras 1996]
- and strain EC1563, enzyme variant with Ser119, cinical isolates; Enterobacter cloacae, Enterobacter cloacae EC 1562 [Casin 1998]
- chromosomally encoded; Salmonella enterica [Vetting 2004]
- chromosomally encoded aminoglycoside 6'-N-acetyltransferase; Enterococcus faecium [Draker 2004]
- encoded by multiresistance transposon Tn1331; Escherichia coli [Dery 2003]
- encoded by plasmid pJHCMW1; Escherichia coli [Pourreza 2005]
- enzyme variant with Ser119; Citrobacter freundii, Citrobacter freundii CFr564 [Casin 1998]
- gene aac(6')-Ib'; Pseudomonas fluorescens, Pseudomonas fluorescens BM2687 [Lambert 1994]
- harbouring plasmid RPAL; Staphylococcus aureus [Martel 1983]
- recombinantly expressed in Escherichia coli; Enterococcus faecium [Burk 2005]
- strains 2513 and 731; Moraxella sp. [Le Goffic 1974]
- strains GN315 and 141; Pseudomonas aeruginosa [Meyer 1985]
- strains W677 carrying either R factor R-5 or R-79; Escherichia coli [Benveniste 1971]
- wild-type enzyme and mutant enzymes C109A and C109A/C70A; Salmonella enterica [Hegde 2002]
- A0A059WZ16; uncultured bacterium [Xu 2017]
- A0A0B6VRK1; Serratia marcescens, Serratia marcescens NUBL-11663 [Jin 2015]
- aac(3)-Ib/aac(6')-Ib (Q8RPU6); Pseudomonas aeruginosa [Li 2015]
- aac(6')-Iaf (C4TGI5); Pseudomonas aeruginosa [Kitao 2009]
- aac(6')-Iaj (K0IV17); Pseudomonas aeruginosa, Pseudomonas aeruginosa NCGM1588 [Tada 2013]
- aac(6')-Iak (V5XKM9); Stenotrophomonas maltophilia, Stenotrophomonas maltophilia IOMTU250 [Tada 2014]
- AAC(6')-Ib (Q6SJ71); Escherichia coli [Lin 2013, Chiem 2016]
- aac(6')-Ib (Q7B8A1); Klebsiella pneumoniae [Chiem 2015]
- aac(6')-Ii (Q47764) (6'-N-acetyltransferase type li, transformation of Escherichia coli methionine auxotroph B834(DE3)/pLys S with a pPLaac-1 overexpression plasmid containing the aac(6')-li gene); Enterococcus faecium [Wybenga-Groot 1999]
- aac(6')-Im (Q93ET8); Escherichia coli [Smith 2017]
- aacA-aphD (P0A0C2) (bifunctional aminoglycoside acetyltransferase(6')-Ie/aminoglycoside phosphotransferase(2')-Ia, additionally catalyzes reaction of EC 2.7.1.190); Enterococcus faecalis, Enterococcus faecalis ATCC 700802 [Tabatabaei 2017]
- aacA-aphD (Q7ATH7) (bifunctional enzyme, with a N-terminal coenzyme A-dependent acetyltransferase domain and a C-terminal GTP-dependent phosphotransferase domain); Staphylococcus warneri [Smith 2014]
- aacA1 (P10051); Citrobacter koseri [Tenover F.C.; Filpula D.; Phillips K.L.; Plorde J.J. 1988]
- aacA4 (P19650); Klebsiella pneumoniae [Nobuta K.; Tolmasky M.E.; Crosa L.M.; Crosa J.H. 1988, Tolmasky M.E. 1990]
- aacA4 (P20092); Serratia marcescens [Van Nhieu G.T.; Collatz E. 1987]
- aacA7 (P50858); Klebsiella aerogenes [Bunny K.L.; Hall R.M.; Stokes H.W. 1995]
- ant(3'')-Ih-aac(6')-IId (Q8VQN7) (bifunctional 3''-adenylyltransferase-aminoglycoside and 6'-acetyltransferase); Serratia marcescens [Green 2013]
- kat (Q764C8) (IFO14147); Streptomyces albulus, Streptomyces albulus IFO14147 [Hamano 2004]
- Q43899; Acinetobacter baumannii [Stogios 2017]
- Q44057; Acinetobacter haemolyticus [Stogios 2017]
- Q93TA5, Q93TA6, Q93TA7, Q93TA8, Q93TA9, Q93TB0, Q93TB1, Q93TB2, Q93TB3, Q93TB4, Q93TB5, Q93TB6, Q93TB7, Q93TB8, Q93TB9, Q93TC0, Q93TC1, Q93TC2, Q93TC3 (Q93TA5: plasmid pJHC-MW1 mutant AAC6'-IbG175A 6'-N-acetyltransferase gene; Q93TA6: plasmid pJHC-MW1 mutant AAC6'-IbQ174A 6'-N-acetyltransferase gene; Q93TA7: plasmid pJHC-MW1 mutant AAC6'-IbR173A 6'-N-acetyltransferase gene; Q93TA8: plasmid pJHC-MW1 mutant AAC6'-IbE172A 6'-N-acetyltransferase gene; Q93TA9: plasmid pJHC-MW1 mutant AAC6'-IbF171A 6'-N-acetyltransferase gene; Q93TB0: plasmid pJHC-MW1 mutant AAC6'-IbG170A 6'-N-acetyltransferase gene; Q93TB1: plasmid pJHC-MW1 mutant AAC6'-IbK168A 6'-N-acetyltransferase gene; Q93TB2: plasmid pJHC-MW1 mutant AAC6'-IbE167A 6'-N-acetyltransferase gene; Q93TB3: plasmid pJHC-MW1 mutant AAC6'-IbY166A 6'-N-acetyltransferase gene; Q93TB4: plasmid pJHC-MW1 mutant AAC6'-IbC165A 6'-N-acetyltransferase gene; Q93TB5: plasmid pJHC-MW1 mutant AAC6'-IbR164A 6'-N-acetyltransferase gene; Q93TB6: plasmid pJHC-MW1 mutant AAC6'-IbI163A 6'-N-acetyltransferase gene; Q93TB7: plasmid pJHC-MW1 mutant AAC6'-IbR161A 6'-N-acetyltransferase gene; Q93TB8: plasmid C-MW1 mutant AAC6'-IbL160A 6'-N-acetyltransferase gene; Q93TB9: plasmid C-MW1 mutant AAC6'-IbN159A 6'-N-acetyltransferase gene; Q93TC0: plasmid pJHC-MW1 mutant AAC6'-IbS158A 6'-N-acetyltransferase gene; Q93TC1: plasmid pJHC-MW1 mutant AAC6'-IbP157A 6'-N-acetyltransferase gene; Q93TC2: plasmid pJHC-MW1 mutant AAC6'-IbS156A 6'-N-acetyltransferase gene; Q93TC3: plasmid pJHC-MW1 mutant AAC6'-IbP155A 6'-N-acetyltransferase gene); Klebsiella pneumoniae [Shmara 2001]
- V5YUM6; Serratia marcescens [Tada 2016]

Reaction and mechanism:
- acetyl-CoA + kanamycin-B = CoA + N6'-acetylkanamycin-B (mechanism); Staphylococcus aureus [Martel 1983]

Natural substrates and products:
- aac(6')-Iz can restore aminoglycoside resistance to tobramycin, netilimicin and sisomicin (four- to eight-fold increase in the MICs) upon Escherichia coli; Stenotrophomonas maltophilia [Li 2003]
- confer broad aminoglycoside resistance in strains in which the structural gene is expressed; Salmonella enterica [Vetting 2004]
- constitutive enzyme; Escherichia coli [Benveniste 1971]
- involved in resistance to antibiotics; Streptomyces kanamyceticus, Escherichia coli, Moraxella sp., Escherichia coli CS2R2, Pseudomonas aeruginosa, Serratia marcescens, Escherichia coli NR79, Serratia marcescens VU12944/77, Staphylococcus aureus, Enterococcus faecium, Staphylococcus epidermidis, Staphylococcus epidermidis RYC 13036, Pseudomonas fluorescens, Pseudomonas fluorescens BM2687, Enterobacter cloacae, Citrobacter freundii, Enterobacter cloacae EC 1562, Citrobacter freundii CFr564, Actinomyces sp., Actinomyces sp. 8, Klebsiella pneumoniae, Salmonella enterica, Citrobacter koseri, Klebsiella aerogenes [Benveniste 1973, Benveniste 1971, Le Goffic 1974, Meyer 1985, Martel 1983, Rather 1992, Wybenga-Groot 1999, Culebras 1996, Lambert 1994, Casin 1998, Zhu 1999, Chavideh 1999, Wright 1997, Panaite 1998, Hegde 2002, Magnet 2001, Shmara 2001, Nobuta K.; Tolmasky M.E.; Crosa L.M.; Crosa J.H. 1988, Tolmasky M.E. 1990, Tenover F.C.; Filpula D.; Phillips K.L.; Plorde J.J. 1988, Bunny K.L.; Hall R.M.; Stokes H.W. 1995, Van Nhieu G.T.; Collatz E. 1987]
- the enzyme is an important microbial resistance determinant; Enterococcus faecium [Draker 2003]
- acetyl-CoA + aminoglycoside -> CoA + 6'-N-acetylaminoglycoside; Mycobacterium tuberculosis [Zaunbrecher 2009]

Substrates and products:
- AAC(6')-Iy catalyzes both acetyl-CoA-dependent self-alpha-N-acetylation and acetylation of eukaryotic histone proteins and the human histone H3 N-terminal peptide; Salmonella enterica [Vetting 2004]
- Asp-88 acts as an active site base in the molecular mechanism of AAC(6')-Ie; Enterococcus sp. [Boehr 2003]
- C70 is directly involved in aminoglycoside binding; Salmonella enterica [Hegde 2002]
- a single amino acid, Leu119 in AAC(6')-Ib and S119 in AAC(6')-IIa, is largely responsible for determining the specificity of the AAC(6')-Ib and AAC(6')-IIa proteins. Changing this amino acid in either the AAC(6')-Ib or the AAC(6')-IIa protein results in a dramatic change in substrate specificity; Escherichia coli [Rather 1992]
- acetyl-CoA and propionyl-CoA are comparable substrates, but butyryl-CoA is not; Enterococcus faecium [Wright 1997]
- acetylation reaction occurs through a direct mechanism rather than a ping-pong mechanism that includes a transient transfer of the acetyl group to a cysteine residue; Klebsiella pneumoniae [Shmara 2001]
- enzyme acetylates all the aminoglycosides tested, except for apramycin, gentamicin, and lividomycin; Serratia marcescens [Tada 2016]
- isoform AAC(6')-Ian acetylates 4,6- and 4,5-disubstituted 2-deoxystreptamine aminoglycosides; Serratia marcescens, Serratia marcescens NUBL-11663 [Jin 2015]
- lividomycin A is also a substrate, although with extremely small activity, thus the enzyme has acetylation activity with alternate amino groups in aminoglycosides; Pseudomonas aeruginosa [Kitao 2009]
- no activity with aminoglycoside kinase APH(3')-IIIa, yeast homoserine dehydrogenase, spermine and serotonin; Enterococcus faecium [Wybenga-Groot 1999]
- no activity with fortimicin A. Bifunctional antibiotic-resistance enzyme. Both domains are acetyltransferases. The AAC(3)-Ib domain appears to be highly specific to fortimicin A and gentamicin as substrates, while the AAC(6')-b'?domain exhibits a broad substrate spectrum; Pseudomonas aeruginosa [Kim 2007]
- no substrate: gentamicin; Pseudomonas aeruginosa, Pseudomonas aeruginosa NCGM1588 [Tada 2013]
- no substrates: apramycin, gentamicin, or lividomycin; Stenotrophomonas maltophilia, Stenotrophomonas maltophilia IOMTU250 [Tada 2014]
- strong substrate inhibition with all 4,6-disubstituted aminoglycosides tested at concentrations required to determine kcat and Km values; Escherichia coli [Smith 2017]
- the enzyme is susceptoble to mild base hydrolysis, suggesting that the enzyme also catalyzes O-acetyltransfer; Streptomyces albulus, Streptomyces albulus IFO14147 [Hamano 2004]
- the smallest antibiotic moiety required for recognition as a substrate by the acetylating enzyme is a 6-amino-6-deoxy-hexose glycosidically linked to a streptamine or deoxystreptamine ring; Escherichia coli [Benveniste 1971]
- use of aminoglycoside derivatives to study the mechanism of aminoglycoside 6'-N-acetyltransferase; Enterococcus faecium [Yan 2007]
- acetyl-CoA + 2'-N-ethyl netilmicin -> CoA + N6'-acetyl-2'-N-ethylnetilmicin; Acinetobacter baumannii [Stogios 2017]
- acetyl-CoA + 2'-N-ethylnetilmicin -> CoA + N6'-acetyl-2'-N-ethylnetilmicin; Escherichia coli, Pseudomonas fluorescens, Acinetobacter haemolyticus [Rather 1992, Lambert 1994, Stogios 2017]
- acetyl-CoA + amikacin -> ?; Escherichia coli [Pourreza 2005]
- acetyl-CoA + amikacin -> CoA + 6'-N-acetylamikacin; Pseudomonas aeruginosa, Pseudomonas aeruginosa NCGM1588, Acinetobacter baumannii, Acinetobacter baumannii 155, Stenotrophomonas maltophilia, Stenotrophomonas maltophilia IOMTU250, Klebsiella pneumoniae, Serratia marcescens, Acinetobacter haemolyticus [Tada 2013, Lin 2014, Tada 2014, Chiem 2015, Green 2013, Stogios 2017]
- acetyl-CoA + amikacin -> CoA + 6'-N-acetylamikacin (aminoglycoside acetyltransferase eis acetylates and inactivates amikacin); Mycobacterium tuberculosis [Zaunbrecher 2009]
- acetyl-CoA + amikacin -> CoA + N6'-acetylamikacin; Escherichia coli, Moraxella sp., Pseudomonas aeruginosa, Serratia marcescens, Streptomyces kanamyceticus, Staphylococcus epidermidis, Staphylococcus epidermidis RYC 13036, Enterococcus faecium, Salmonella enterica, Streptomyces albulus, Streptomyces albulus IFO14147, Serratia marcescens NUBL-11663 [Le Goffic 1974, Meyer 1985, Culebras 1996, Wright 1997, Magnet 2001, Draker 2004, Hamano 2004, Kim 2006, Kim 2007, Chu 2008, Li 2015, Jin 2015, Smith 2017, Tada 2016]
- acetyl-CoA + amikacin -> CoA + N6'-acetylamikacin (gentamicin complex: C1 41%, C1a 26% and C2 33%. The aac(6')-Ib‘ gene from strain BM2687 and the aac(6')-Ib gene from strain BM2656 show total identity with the exception of a C to T transition that results in a Ser to Leu substitution at position 83 of the deduced polypeptide. The enzyme encoded by aac(6')-Ib‘ shows resistance to gentamicin but not to amikacin. The enzyme encoded by aac(6')-Ib shows resistance to amikacin but not to gentamicin); Pseudomonas fluorescens, Pseudomonas fluorescens BM2687 [Lambert 1994]
- acetyl-CoA + amikacin -> CoA + N6'-acetylamikacin (the AAC(6')-Ib protein is unable to efficiently modify gentamicin C1, 1.7% relative activity to sisomicin, however it is capable of modifying amikacin, 65.5% relative activity to sisomycin. The mutant enzyme AAC(6')-Ib L119S shows a 2.8fold increase in acetylation of gentamicin C1, but a 8.7fold reduction in the ability to modify amikacin. The AAC(6')-IIa protein modifies gentamicin C1 at 10.1% relative activity to sisomicin, however it shows low activity towards amikacin, 4.1% activity relative to sisomycin. The mutation AAC(6')-IIa S119L results in a 4.8fold reduction in the acetylation of gentamicin C1, but causes an 2fold increase in the ability to modify amikacin); Escherichia coli [Rather 1992]
- acetyl-CoA + amikacin -> CoA + N6'-acetylamikacin (the enzyme variant of enzyme type Ib has at position 119 a Ser instead of the Leu, conferring resistance to amikacin); Enterobacter cloacae, Citrobacter freundii, Enterobacter cloacae EC 1562, Citrobacter freundii CFr564 [Casin 1998]
- acetyl-CoA + amikacin -> CoA + N6'-acetylamikacin (wild-type enzyme shows activity, mutant enzymes show no activity or reduced activity); Klebsiella pneumoniae [Chavideh 1999]
- acetyl-CoA + arbekacin -> CoA + 6'-N-acetylarbekacin; Pseudomonas aeruginosa, Pseudomonas aeruginosa NCGM1588, Stenotrophomonas maltophilia, Stenotrophomonas maltophilia IOMTU250, Serratia marcescens [Tada 2013, Tada 2014, Tada 2016]
- acetyl-CoA + arbekacin -> CoA + N6'-acetylarbekacin; Serratia marcescens, Acinetobacter haemolyticus, Acinetobacter baumannii [Jin 2015, Stogios 2017]
- acetyl-CoA + butirosin -> CoA + N6'-acetylbutirosin; Enterococcus faecium [Wright 1997]
- acetyl-CoA + butirosin A -> CoA + 6'-N-acetyl-butirosin A; Acinetobacter haemolyticus, Acinetobacter baumannii [Stogios 2017]
- acetyl-CoA + ciprofloxacin -> CoA + N4'-acetylnorfloxacin; Escherichia coli [Vetting 2008]
- acetyl-CoA + dibekacin -> CoA + 6'-N-acetyldibekacin; Pseudomonas aeruginosa, Pseudomonas aeruginosa NCGM1588, Stenotrophomonas maltophilia, Stenotrophomonas maltophilia IOMTU250, Acinetobacter haemolyticus, Acinetobacter baumannii [Tada 2013, Tada 2014, Stogios 2017]
- acetyl-CoA + dibekacin -> CoA + N6'-acetyldibekacin; Escherichia coli, Pseudomonas aeruginosa, Serratia marcescens, Streptomyces kanamyceticus, Escherichia coli NR79, Serratia marcescens VU12944/77, Actinomyces sp., Actinomyces sp. 8, Enterococcus faecium, Salmonella enterica, Streptomyces albulus, Streptomyces albulus IFO14147 [Meyer 1985, Zhu 1999, Wright 1997, Magnet 2001, Hamano 2004, Kim 2007, Smith 2017, Tada 2016]
- acetyl-CoA + fortimicin A -> CoA + N6'-acetylfortimicin A; Enterococcus sp. [Boehr 2003]
- acetyl-CoA + gentamicin -> CoA + 6'-N-acetylgentamicin; Pseudomonas aeruginosa, Serratia marcescens, Acinetobacter haemolyticus, Acinetobacter baumannii [Kitao 2009, Green 2013, Stogios 2017]
- acetyl-CoA + gentamicin -> CoA + N6'-acetylgentamicin; Staphylococcus epidermidis, Staphylococcus epidermidis RYC 13036, Serratia marcescens, Pseudomonas aeruginosa, Serratia marcescens NUBL-11663 [Culebras 1996, Kim 2006, Kim 2007, Jin 2015]
- acetyl-CoA + gentamicin B -> CoA + N6'-acetylgentamicin B; Enterococcus faecium [Wright 1997]
- acetyl-CoA + gentamicin C -> CoA + N6'-acetylgentamicin C; Staphylococcus epidermidis, Staphylococcus epidermidis RYC 13036, Enterococcus faecium [Culebras 1996, Chu 2008]
- acetyl-CoA + gentamicin C1 -> CoA + N6'-acetylgentamicin C1 (the AAC(6')-Ib protein is unable to efficiently modify gentamicin C1, 1.7% relative activity to sisomicin, however it is capable of modifying amikacin, 65.5% relative activity to sisomycin. The mutant enzyme AAC(6')-Ib L119S shows a 2.8fold increase in acetylation of gentamicin C1, but a 8.7fold reduction in the ability to modify amikacin. The AAC(6')-IIa protein modifies gentamicin C1 at 10.1% relative activity to sisomicin, however it shows low activity towards amikacin, 4.1% activity relative to sisomycin. The mutation AAC(6')-IIa S119L results in a 4.8fold reduction in the acetylation of gentamicin C1, but causes an 2fold increase in the ability to modify amikacin); Escherichia coli [Rather 1992]
- acetyl-CoA + gentamicin C1a -> CoA + N6'-acetylgentamicin C1a; Streptomyces kanamyceticus, Escherichia coli, Moraxella sp., Pseudomonas aeruginosa, Serratia marcescens, Escherichia coli NR79, Serratia marcescens VU12944/77, Staphylococcus aureus [Benveniste 1973, Benveniste 1971, Le Goffic 1974, Meyer 1985, Martel 1983]
- acetyl-CoA + gentamicin C1a -> CoA + N6'-acetylgentamicin C1a (gentamicin complex: C1 41%, C1a 26% and C2 33%. The aac(6')-Ib‘ gene from strain BM2687 and the aac(6')-Ib gene from strain BM2656 show total identity with the exception of a C to T transition that results in a Ser to Leu substitution at position 83 of the deduced polypeptide. The enzyme encoded by aac(6')-Ib‘ shows resistance to gentamicin but not to amikacin. The enzyme encoded by aac(6')-Ib shows resistance to amikacin but not to gentamicin); Pseudomonas fluorescens, Pseudomonas fluorescens BM2687 [Lambert 1994]
- acetyl-CoA + gentamicin C1a -> CoA + N6'-acetylgentamicin C1a (poor substrate, AAC-(6')-II type); Escherichia coli [Rather 1992]
- acetyl-CoA + gentamicin C2 -> CoA + N6'-acetylgentgamicin C2 (poor substrate, not gentamicin A and C1); Escherichia coli [Benveniste 1971]
- acetyl-CoA + gentamycin -> CoA + ?; uncultured bacterium [Xu 2017]
- acetyl-CoA + histone -> CoA + ? (a mixture of calf histones enriched in H3 and H4); Enterococcus faecium [Wybenga-Groot 1999]
- acetyl-CoA + human histone H3 peptide containing a C-terminal cysteine residue -> CoA + ?; Salmonella enterica [Vetting 2004]
- acetyl-CoA + hybrimycin A1 -> CoA + N6'-acetylhybrimycin A1; Escherichia coli [Benveniste 1971]
- acetyl-CoA + hybrimycin A2 -> CoA + N6'-acetylhybrimycin A2; Escherichia coli [Benveniste 1971]

References:
[Benveniste 1973] Benveniste, R.; Davies, J. Aminoglycoside antibiotic-inactivating enzymes in actinomycetes similar to those present in clinical isolates of antibiotic-resistant bacteria (1973), Proc. Natl. Acad. Sci. USA, 70, 2276-2280.
[Benveniste 1971] Benveniste, R.; Davies, J. Enzymatic acetylation of aminoglycoside antibiotics by Escherichia coli carrying an R factor (1971), Biochemistry, 10, 1787-1796.
[Le Goffic 1974] Le Goffic, F.; Martel, A. Resistance to aminosides induced by an isoenzyme, kanamycin acetyltransferase (1974), Biochimie, 56, 893-897.
[Meyer 1985] Meyer, J.F.; Wiedemann, B. Characterization of aminoglycoside 6-N-acetyltransferases [AAC(6)] from gram-negative bacteria and Streptomyces kanamyceticus (1985), J. Antimicrob. Chemother., 15, 271-282.
[Martel 1983] Martel, A.; Masson, M.; Moreau, N.; Le Goffic, F. Kinetic studies of aminoglycoside acetyltransferase and phosphotransferase from Staphylococcus aureus RPAL. Relationship between the two activities (1983), Eur. J. Biochem., 133, 515-521.
[Rather 1992] Rather, P.N.; Munayyer, H.; Mann, P.A.; Hare, R.S.; Miller, G.H.; Shaw, K.J. Genetic analysis of bacterial acetyltransferases: identification of amino acids determining the specificities of the aminoglycoside 6-N-acetyltransferase Ib and IIa proteins (1992), J. Bacteriol., 174, 3196-3203.
[Wybenga-Groot 1999] Wybenga-Groot, L.E.; Draker, K.a.; Wright, G.D.; Berghuis, A.M. Crystal structure of an aminoglycoside 6'-N-acetyltransferase: defining the GCN5-related N-acetyltransferase superfamily fold (1999), Structure, 7, 497-507.
[Culebras 1996] Culebras, E.; Martinez, J.L.; Baquero, F.; Perez-Diaz, J.C. pH Modulation of aminoglycoside resistance in Staphylococcus epidermidis harboring 6'-N-aminoglycoside acetyltransferase (1996), J. Antimicrob. Chemother., 37, 881-889.
[Lambert 1994] Lambert, T.; Ploy, M.C.; Courvalin, P. A spontaneous point mutation in the aac(6')-Ib‘ gene results in altered substrate specificity of aminoglycoside 6'-N-acetyltransferase of a Pseudomonas fluorescens strain (1994), FEMS Microbiol. Lett., 115, 297-304.
[Casin 1998] Casin, I.; Bordon, F.; Bertin, P.; Coutrot, A.; Podglajen, I.; Brasseur, R.; Collatz, E. Aminoglycoside 6'-N-acetyltransferase variants of the Ib type with altered substrate profile in clinical isolates of Enterobacter cloacae and Citrobacter freundii (1998), Antimicrob. Agents Chemother., 42, 209-215.
[Zhu 1999] Zhu, C.B.; Sunada, A.; Ishikawa, J.; Ikeda, Y.; Kondo, S.; Hotta, K. Role of aminoglycoside 6'-acetyltransferase in a novel multiple aminoglycoside resistance of an actinomycete strain No. 8: inactivation of aminoglycosides with 6'-amino group except arbekacin and neomycin (1999), J. Antibiot., 52, 889-894.
[Chavideh 1999] Chavideh, R.; Sholly, S.; Panaite, D.; Tolmasky, M.E. Effects of F171 mutations in the 6'-N-acetyltransferase type Ib [AAC(6')-Ib] enzyme on susceptibility to aminoglycosides (1999), Antimicrob. Agents Chemother., 43, 2811-2812.
[Wright 1997] Wright, G.D.; Ladak, P. Overexpression and characterization of the chromosomal aminoglycoside 6'-N-acetyltransferase from Enterococcus faecium (1997), Antimicrob. Agents Chemother., 41, 956-960.
[Panaite 1998] Panaite, D.M.; Tolmasky, M.E. Characterization of mutants of the 6'-N-acetyltransferase encoded by the multiresistance transposon Tn1331: effect of Phe171-to-Leu171 and Tyr80-to-Cys80 substitutions (1998), Plasmid, 39, 123-133.
[Hegde 2002] Hegde, S.S.; Dam, T.K.; Brewer, C.F.; Blanchard, J.S. Thermodynamics of aminoglycoside and acyl-Coenzyme A binding to the Salmonella enterica AAC(6')-Iy aminoglycoside N-acetyltransferase (2002), Biochemistry, 41, 7519-7527.
[Magnet 2001] Magnet, S.; Lambert, T.; Courvalin, P.; Blanchard, J.S. Kinetic and mutagenic characterization of the chromosomally encoded Salmonella enterica AAC(6')-Iy aminoglycoside N-acetyltransferase (2001), Biochemistry, 40, 3700-3709.
[Shmara 2001] Shmara, A.; Weinsetel, N.; Dery, K.J.; Chavideh, R.; Tolmasky, M.E. Systematic analysis of a conserved region of the aminoglycoside 6'-N-acetyltransferase type Ib (2001), Antimicrob. Agents Chemother., 45, 3287-3292.
[Nobuta K.; Tolmasky M.E.; Crosa L.M.; Crosa J.H. 1988] Nobuta K.; Tolmasky M.E.; Crosa L.M.; Crosa J.H. Sequencing and expression of the 6'-N-acetyltransferase gene of transposon Tn1331 from Klebsiella pneumoniae (1988), J. Bacteriol., 170, 3769-3773.
[Tolmasky M.E. 1990] Tolmasky M.E. Sequencing and expression of aadA, bla, and tnpR from the multiresistance transposon Tn1331 (1990), Plasmid, 24, 218-226.
[Tenover F.C.; Filpula D.; Phillips K.L.; Plorde J.J. 1988] Tenover F.C.; Filpula D.; Phillips K.L.; Plorde J.J. Cloning and sequencing of a gene encoding an aminoglycoside 6'-N-acetyltransferase from an R factor of Citrobacter diversus (1988), J. Bacteriol., 170, 471-473.
[Bunny K.L.; Hall R.M.; Stokes H.W. 1995] Bunny K.L.; Hall R.M.; Stokes H.W. New mobile gene cassettes containing an aminoglycoside resistance gene, aacA7, and a chloramphenicol resistance gene, catB3, in an integron in pBWH301 (1995), Antimicrob. Agents Chemother., 39, 686-693.
[Van Nhieu G.T.; Collatz E. 1987] Van Nhieu G.T.; Collatz E. Primary structure of an aminoglycoside 6'-N-acetyltransferase AAC(6')-4, fused in vivo with the signal peptide of the Tn3-encoded beta-lactamase (1987), J. Bacteriol., 169, 5708-5714.
[Magnet 2003] Magnet, S.; Smith, T.A.; Zheng, R.; Nordmann, P.; Blanchard, J.S. Aminoglycoside resistance resulting from tight drug binding to an altered aminoglycoside acetyltransferase (2003), Antimicrob. Agents Chemother., 47, 1577-1583.
[Dery 2003] Dery, K.J.; Soballe, B.; Witherspoon, M.S.; Bui, D.; Koch, R.; Sherratt, D.J.; Tolmasky, M.E. The aminoglycoside 6'-N-acetyltransferase type Ib encoded by Tn1331 is evenly distributed within the cell's cytoplasm (2003), Antimicrob. Agents Chemother., 47, 2897-2902.
[Casin 2003] Casin, I.; Hanau-Bercot, B.; Podglajen, I.; Vahaboglu, H.; Collatz, E. Salmonella enterica serovar typhimurium bla(PER-1)-carrying plasmid pSTI1 encodes an extended-spectrum aminoglycoside 6'-N-acetyltransferase of type Ib (2003), Antimicrob. Agents Chemother., 47, 697-703.
[Pourreza 2005] Pourreza, A.; Witherspoon, M.; Fox, J.; Newmark, J.; Bui, D.; Tolmasky, M.E. Mutagenesis analysis of a conserved region involved in acetyl coenzyme A binding in the aminoglycoside 6'-N-acetyltransferase type Ib encoded by plasmid pJHCMW1 (2005), Antimicrob. Agents Chemother., 49, 2979-2982.
[Draker 2003] Draker, K.A.; Northrop, D.B.; Wright, G.D. Kinetic mechanism of the GCN5-related chromosomal aminoglycoside acetyltransferase AAC(6')-Ii from Enterococcus faecium: evidence of dimer subunit cooperativity (2003), Biochemistry, 42, 6565-6574.
[Draker 2004] Draker, K.A.; Wright, G.D. Molecular mechanism of the enterococcal aminoglycoside 6'-N-acetyltransferase': role of GNAT-conserved residues in the chemistry of antibiotic inactivation (2004), Biochemistry, 43, 446-454.
[Vetting 2004] Vetting, M.W.; Magnet, S.; Nieves, E.; Roderick, S.L.; Blanchard, J.S. A bacterial acetyltransferase capable of regioselective N-acetylation of antibiotics and histones (2004), Chem. Biol., 11, 565-573.
[Li 2003] Li, X.Z.; Zhang, L.; McKay, G.A.; Poole, K. Role of the acetyltransferase AAC(6')-Iz modifying enzyme in aminoglycoside resistance in Stenotrophomonas maltophilia (2003), J. Antimicrob. Chemother., 51, 803-811.
[Hamano 2004] Hamano, Y.; Hoshino, Y.; Nakamori, S.; Takagi, H. Overexpression and characterization of an aminoglycoside 6'-N-acetyltransferase with broad specificity from an epsilon-poly-L-lysine producer, Streptomyces albulus IFO14147 (2004), J. Biochem., 136, 517-524.
[Boehr 2003] Boehr, D.D.; Jenkins, S.I.; Wright, G.D. The molecular basis of the expansive substrate specificity of the antibiotic resistance enzyme aminoglycoside acetyltransferase-6'-aminoglycoside phosphotransferase-2". The role of Asp-99 as an active site base important for acetyl transfer (2003), J. Biol. Chem., 278, 12873-12880.
[Burk 2005] Burk, D.L.; Xiong, B.; Breitbach, C.; Berghuis, A.M. Structures of aminoglycoside acetyltransferase AAC(6)-Ii in a novel crystal form: structural and normal-mode analyses (2005), Acta Crystallogr. Sect. D, D61, 1273-1279.
[Gao 2005] Gao, F.; Yan, X.; Baettig, O.M.; Berghuis, A.M.; Auclair, K. Regio- and chemoselective 6-N-derivatization of amino-glycosides: bi-substrate inhibitors as probes to study amino-glycoside 6-N-acetyltransferase (2005), Angew. Chem. Int. Ed. Engl., 44, 6859-6862.
[Kim 2006] Kim, C.; Hesek, D.; Zajicek, J.; Vakulenko, S.B.; Mobashery, S. Characterization of the bifunctional aminoglycoside-modifying enzyme ANT(3)-Ii/AAC(6)-IId from Serratia marcescens (2006), Biochemistry, 45, 8368-8377.
[Kim 2007] Kim, C.; Villegas-Estrada, A.; Hesek, D.; Mobashery, S. Mechanistic characterization of the bifunctional aminoglycoside-modifying enzyme AAC(3)-Ib/AAC(6)-Ib from Pseudomonas aeruginosa (2007), Biochemistry, 46, 5270-5282.
[Yan 2007] Yan, X.; Gao, F.; Yotphan, S.; Bakirtzian, P.; Auclair, K. The use of aminoglycoside derivatives to study the mechanism of aminoglycoside 6-N-acetyltransferase and the role of 6-NH2 in antibacterial activity (2007), Bioorg. Med. Chem., 15, 2944-2951.
[Filipova 2006] Filipova, M.; Bujdakova, H.; Drahovska, H.; Liskova, A.; Hanzen, J. Occurrence of aminoglycoside-modifying-enzyme genes aac(6)-aph(2"), aph(3), ant(4) and ant(6) in clinical isolates of Enterococcus faecalis resistant to high-level of gentamicin and amikacin (2006), Folia Microbiol. (Praha), 51, 57-61.
[Gao 2006] Gao, F.; Yan, X.; Shakya, T.; Baettig, O.M.; Ait-Mohand-Brunet, S.; Berghuis, A.M.; Wright, G.D.; Auclair, K. Synthesis and structure-activity relationships of truncated bisubstrate inhibitors of aminoglycoside 6-N-acetyltransferases (2006), J. Med. Chem., 49, 5273-5281.
[Chu 2008] Chu, X.; Wu, L.; Liu, X.; Li, N.; Li, D. Detection of broad-spectrum aminoglycoside antibiotics through fluorescence-labeling aminoglycoside acetyltransferase(6)-Ii (2008), Anal. Biochem., 376, 144-150.
[Magalhaes 2008] Magalhaes, M.L.; Vetting, M.W.; Gao, F.; Freiburger, L.; Auclair, K.; Blanchard, J.S. Kinetic and structural analysis of bisubstrate inhibition of the Salmonella enterica aminoglycoside 6-N-acetyltransferase (2008), Biochemistry, 47, 579-584.
[Kitao 2009] Kitao, T.; Miyoshi-Akiyama, T.; Kirikae, T. AAC(6)-Iaf, a novel aminoglycoside 6-N-acetyltransferase from multidrug-resistant Pseudomonas aeruginosa clinical isolates (2009), Antimicrob. Agents Chemother., 53, 2327-2334.
[Vetting 2008] Vetting, M.W.; Park, C.H.; Hegde, S.S.; Jacoby, G.A.; Hooper, D.C.; Blanchard, J.S. Mechanistic and structural analysis of aminoglycoside N-acetyltransferase AAC(6)-Ib and its bifunctional, fluoroquinolone-active AAC(6)-Ib-cr variant (2008), Biochemistry, 47, 9825-9835.
[Gao 2008] Gao, F.; Yan, X.; Zahr, O.; Larsen, A.; Vong, K.; Auclair, K. Synthesis and use of sulfonamide-, sulfoxide-, or sulfone-containing aminoglycoside-CoA bisubstrates as mechanistic probes for aminoglycoside N-6-acetyltransferase (2008), Bioorg. Med. Chem. Lett., 18, 5518-5522.
[Gao 2009] Gao, F.; Yan, X.; Auclair, K. Synthesis of a phosphonate-linked aminoglycoside-coenzyme a bisubstrate and use in mechanistic studies of an enzyme involved in aminoglycoside resistance (2009), Chemistry, 15, 2064-2070.
[Zaunbrecher 2009] Zaunbrecher, M.A.; Sikes, R.D.; Metchock, B.; Shinnick, T.M.; Posey, J.E. Overexpression of the chromosomally encoded aminoglycoside acetyltransferase eis confers kanamycin resistance in Mycobacterium tuberculosis (2009), Proc. Natl. Acad. Sci. USA, 106, 20004-20009.
[Caldwell 2012] Caldwell, S.J.; Berghuis, A.M. Small-angle X-ray scattering analysis of the bifunctional antibiotic resistance enzyme aminoglycoside (6) acetyltransferase-ie/aminoglycoside (2) phosphotransferase-ia reveals a rigid solution structure (2012), Antimicrob. Agents Chemother., 56, 1899-1906.
[Kim 2011] Kim, Y.T.; Jang, J.H.; Kim, H.C.; Kim, H.; Lee, K.R.; Park, K.S.; Lee, H.J.; Kim, Y.J. Identification of strain harboring both aac(6)-Ib and aac(6)-Ib-cr variant simultaneously in Escherichia coli and Klebsiella pneumoniae (2011), BMB Rep., 44, 262-266.
[Chowdhury 2011] Chowdhury, G.; Pazhani, G.P.; Nair, G.B.; Ghosh, A.; Ramamurthy, T. Transferable plasmid-mediated quinolone resistance in association with extended-spectrum beta-lactamases and fluoroquinolone-acetylating aminoglycoside-6-N-acetyltransferase in clinical isolates of Vibrio fluvialis (2011), Int. J. Antimicrob. Agents, 38, 169-173.
[Smith 2014] Smith, C.; Toth, M.; Bhattacharya, M.; Frase, H.; Vakulenko, S. Structure of the phosphotransferase domain of the bifunctional aminoglycoside-resistance enzyme AAC(6)-Ie-APH(2")-Ia (2014), Acta Crystallogr. Sect. D, 70, 1561-1571.
[Tada 2013] Tada, T.; Miyoshi-Akiyama, T.; Shimada, K.; Shimojima, M.; Kirikae, T. Novel 6'-N-aminoglycoside acetyltransferase AAC(6')-Iaj from a clinical isolate of Pseudomonas aeruginosa (2013), Antimicrob. Agents Chemother., 57, 96-100.
[Lin 2014] Lin, D.L.; Tran, T.; Alam, J.Y.; Herron, S.R.; Ramirez, M.S.; Tolmasky, M.E. Inhibition of aminoglycoside 6-N-acetyltransferase type Ib by zinc: reversal of amikacin resistance in Acinetobacter baumannii and Escherichia coli by a zinc ionophore (2014), Antimicrob. Agents Chemother., 58, 4238-4241.
[Tada 2014] Tada, T.; Miyoshi-Akiyama, T.; Dahal, R.K.; Mishra, S.K.; Shimada, K.; Ohara, H.; Kirikae, T.; Pokhrel, B.M. Identification of a novel 6-N-aminoglycoside acetyltransferase, AAC(6)-Iak, from a multidrug-resistant clinical isolate of Stenotrophomonas maltophilia (2014), Antimicrob. Agents Chemother., 58, 6324-6327.
[Li 2015] Li, Y.; Green, K.D.; Johnson, B.R.; Garneau-Tsodikova, S. Inhibition of aminoglycoside acetyltransferase resistance enzymes by metal salts (2015), Antimicrob. Agents Chemother., 59, 4148-4156.
[Chiem 2015] Chiem, K.; Fuentes, B.A.; Lin, D.L.; Tran, T.; Jackson, A.; Ramirez, M.S.; Tolmasky, M.E. Inhibition of aminoglycoside 6-N-acetyltransferase type Ib-mediated amikacin resistance in Klebsiella pneumoniae by zinc and copper pyrithione (2015), Antimicrob. Agents Chemother., 59, 5851-5853.
[Green 2013] Green, K.; Garneau-Tsodikova, S. Domain dissection and characterization of the aminoglycoside resistance enzyme ANT(3'')-Ii/AAC(6')-IId from Serratia marcescens (2013), Biochimie, 95, 1319-1325.
[Lin 2013] Lin, D.L.; Tran, T.; Adams, C.; Alam, J.Y.; Herron, S.R.; Tolmasky, M.E. Inhibitors of the aminoglycoside 6-N-acetyltransferase type Ib [AAC(6)-Ib] identified by in silico molecular docking (2013), Bioorg. Med. Chem. Lett., 23, 5694-5698.
[Jin 2015] Jin, W.; Wachino, J.; Kimura, K.; Yamada, K.; Arakawa, Y. New plasmid-mediated aminoglycoside 6-N-acetyltransferase, AAC(6')-Ian, and ESBL, TLA-3, from a Serratia marcescens clinical isolate (2015), J. Antimicrob. Chemother., 70, 1331-1337.
[Stogios 2017] Stogios, P.; Kuhn, M.; Evdokimova, E.; Law, M.; Courvalin, P.; Savchenko, A. Structural and biochemical characterization of Acinetobacter spp. aminoglycoside acetyltransferases highlights functional and evolutionary variation among antibiotic resistance enzymes (2017), ACS Infect. Dis., 3, 132-143 .
[Xu 2017] Xu, Z.; Stogios, P.J.; Quaile, A.T.; Forsberg, K.J.; Patel, S.; Skarina, T.; Houliston, S.; Arrowsmith, C.; Dantas, G.; Savchenko, A. Structural and functional survey of environmental aminoglycoside acetyltransferases reveals functionality of resistance enzymes (2017), ACS Infect. Dis., 3, 653-665 .
[Chiem 2018] Chiem, K.; Hue, F.; Magallon, J.; Tolmasky, M. Inhibition of aminoglycoside 6'-N-acetyltransferase type Ib-mediated amikacin resistance by zinc complexed with clioquinol, an ionophore active against tumors and neurodegenerative diseases (2018), Int. J. Antimicrob. Agents, 51, 271-273 .
[Tran 2018] Tran, T.; Chiem, K.; Jani, S.; Arivett, B.; Lin, D.; Lad, R.; Jimenez, V.; Farone, M.; Debevec, G.; Santos, R.; Giulianotti, M.; Pinilla, C.; Tolmasky, M. Identification of a small molecule inhibitor of the aminoglycoside 6-N-acetyltransferase type Ib [AAC(6)-Ib] using mixture-based combinatorial libraries (2018), Int. J. Antimicrob. Agents, 51, 752-761 .
[Chiem 2016] Chiem, K.; Jani, S.; Fuentes, B.; Lin, D.; Rasche, M.; Tolmasky, M. Identification of an inhibitor of the aminoglycoside 6'-N-acetyltransferase type Ib [AAC(6')-Ib] by glide molecular docking (2016), MedChemComm, 7, 184-189 .
[Smith 2017] Smith, C.; Bhattacharya, M.; Toth, M.; Stewart, N.; Vakulenko, S. Aminoglycoside resistance profile and structural architecture of the aminoglycoside acetyltransferase AAC(6')-Im (2017), Microb. Cell, 4, 402-410 .
[Tada 2016] Tada, T.; Miyoshi-Akiyama, T.; Shimada, K.; Dahal, R.; Mishra, S.; Ohara, H.; Kirikae, T.; Pokhrel, B. A novel 6'-N-aminoglycoside acetyltransferase, AAC(6)-Ial, from a clinical isolate of Serratia marcescens (2016), Microb. Drug Resist., 22, 103-108 .
[Tabatabaei 2017] Tabatabaei, I.; Ruf, S.; Bock, R. A bifunctional aminoglycoside acetyltransferase/phosphotransferase conferring tobramycin resistance provides an efficient selectable marker for plastid transformation (2017), Plant Mol. Biol., 93, 269-281 .